MNXR144472: N-acyl-aliphatic-L-amino acid amidohydrolase

Reaction: N-acetyl-L-tryptophan + H2O = acetate + L-tryptophan
Mass and charge balanced.
Compounds:
- N-acetyl-L-tryptophan (MNXM1105825; chebi:143877), C13H13N2O3, charge -1, SMILES CC(=O)N[C@@H](CC1=CNC2=CC=CC=C12)C(=O)[O-]
- H2O (WATER; mnx:WATER), H2O, charge 0, SMILES [H]O[H]
- acetate (MNXM26; chebi:30089), C2H3O2, charge -1, SMILES CC(=O)[O-]
- L-tryptophan (MNXM741553; chebi:57912), C11H12N2O2, charge 0, SMILES [NH3+][C@@H](CC1=CNC2=C1C=CC=C2)C(=O)[O-]
EC numbers: 3.5.1.14 (N-acyl-aliphatic-L-amino acid amidohydrolase)

The same reaction in each source database:
- SABIO-RK 8130: H2O + N-Acetyl-L-tryptophan = L-Tryptophan + Acetate
